Pathway: polypeptide chain elongation
Organism: Neisseria meningitidis serogroup C (strain 053442)

Class: Protein biosynthesis

Member: Elongation factor P, gene efp (NMCC_0880), UniProt A9M4D6
  Location: Cytoplasm
  Function: Involved in peptide bond synthesis. Stimulates efficient translation and peptide-bond synthesis on native or reconstituted 70S ribosomes in vitro. Probably functions indirectly by altering the affinity of the ribosome for aminoacyl-tRNA, thus increasing their reactivity as acceptors for peptidyl transferase.
  Evidence for the pathway: by sequence model
